PyrR regulon
Paenibacillus sp. JDR-2, RegPrecise 3

Biological process: Pyrimidine metabolism
Effector: PyrR
Regulator family: RF00515
Regulog: PyrR - Bacillales
Regulator type: RNA regulatory element
Size: 7 genes in 1 operons
Method: comparative genomics reconstruction; positions are relative to the first gene's start codon

Regulated operons:
- pyrR-pyrB-pyrC-carA-carB-pyrF-pyrE. Element: CAGTACCTTTAAATC... at -229 (score 60.2). Genes: pyrR (Pjdr2_3865): Uracil phosphoribosyltransferase (EC 2.4.2.9) / Pyrimidine operon regulatory protein PyrR; pyrB (Pjdr2_3864): Aspartate carbamoyltransferase (EC 2.1.3.2); pyrC (Pjdr2_3863): Dihydroorotase (EC 3.5.2.3); carA (Pjdr2_3862): Carbamoyl-phosphate synthase small chain (EC 6.3.5.5); carB (Pjdr2_3861): Carbamoyl-phosphate synthase large chain (EC 6.3.5.5); pyrF (Pjdr2_3860): Orotidine 5'-phosphate decarboxylase (EC 4.1.1.23); pyrE (Pjdr2_3859): Orotate phosphoribosyltransferase (EC 2.4.2.10).
